Causal activity model. Organism: Mus musculus.

1. oxidoreductase activity, acting on the CH-NH group of donors, quinone or similar compound as acceptor, enabled by Prodh2 [mutant phenotype: PMID 26655602]
   FAD(3-) + 4-hydroxy-L-proline zwitterion => water + FADH2(2-) + (3R,5S)-1-pyrroline-3-hydroxy-5-carboxylate [PMID 26655602]
   occurs in: mitochondrion [PMID 26655602]
   part of: trans-4-hydroxy-L-proline catabolic process [PMID 31821850]
   is constitutively upstream of step 2 (Aldh4a1 oxidoreductase activity, acting on the CH-NH group of donors, NAD or NADP as acceptor)
2. oxidoreductase activity, acting on the CH-NH group of donors, NAD or NADP as acceptor, enabled by Aldh4a1 [direct assay: PMID 23928095]
   water + NAD(1-) + L-4-hydroxyglutamate semialdehyde zwitterion => hydron + 4-hydroxy-L-glutamate(2-) + NADH(2-)
   occurs in: mitochondrion [PMID 40355545]
   part of: trans-4-hydroxy-L-proline catabolic process [PMID 500817]
3. (4S)-4-hydroxy-L-glutamate:2-oxoglutarate transaminase activity, enabled by Got2 [sequence orthology: PMID 14170323]
   4-hydroxy-L-glutamate(2-) => 4-hydroxy-2-oxoglutarate(2-)
   occurs in: mitochondrion [PMID 4193185]
   part of: trans-4-hydroxy-L-proline catabolic process [PMID 14170323]
4. (R,S)-4-hydroxy-2-oxoglutarate aldolase activity, enabled by Hoga1 [direct assay, mutant phenotype: PMID 26428388]
   4-hydroxy-2-oxoglutarate(2-) => glyoxylate + pyruvate
   occurs in: mitochondrion [PMID 26428388]
   part of: trans-4-hydroxy-L-proline catabolic process [PMID 26428388]

Gene products: Aldh4a1, Got2, Hoga1, Prodh2

Model: Trans-4-hydroxy-L-proline catabolic process (Mouse)